Hjurp: innate immunity interactions
Curated in InnateDB. Organism: Mus musculus.

Tal1 interacts with Hjurp (physical association; Hjurp dna). chromatin immunoprecipitation assay, hematopoietic progenitor cell, hematopoietic cell line, PMID 19346495